MBR1 (SGD:S000001576)
Organism: Saccharomyces cerevisiae S288C
Type: Gene Ontology causal activity model

Annotated activities:
- MBR1 has no recorded molecular function [GO_REF:0000015]
- MBR1 acts in aerobic respiration [PMID 8208248]
Other statements:
- MBR1 has no recorded location [GO_REF:0000015]